glyoxylate cycle (MetaCyc pathway; reactions matched in BKMS-react)

- citrate (Si)-synthase (EC 2.3.3.1) [Homo sapiens CS; Mus musculus Cs; Saccharomyces cerevisiae S288C CIT1, CIT3]; homocitrate synthase (EC 2.3.3.14) [Saccharomyces cerevisiae S288C LYS20, LYS21]; citrate synthase (unknown stereospecificity) (EC 2.3.3.16) [Saccharomyces cerevisiae S288C CIT2; Escherichia coli K-12 gltA, prpC; Arabidopsis thaliana CSY1, CSY2, CSY3, CSY4, CSY5; Bacillus subtilis subsp. subtilis str. 168 citZ, citA, mmgD]; citrate (Re)-synthase (EC 2.3.3.3): acetyl-CoA + H2O + oxaloacetate = citrate + CoA
   note: (pro-S)-carboxymethyl-forming (ec 2.3.3.1)   (pro-R)-carboxymethyl-forming (ec 2.3.3.3)   unknown stereospecificity (ec 2.3.3.16); The mammalian citrate synthase is located solely in the mitochondrial matrix. Citrate enters the mitochondrial matrix to react with the enzyme. Experiments done in rat liver indicate that this reaction is physiologically irreversible |CITS: [7060582]|. The reaction occurs in peroxisome in fungi |CITS: [1897942]| and plants |CITS: [15923350]| and in bacterial cytosol |CITS: [4211224]|.; natural substrates
   ids: KEGG R00351; MetaCyc CITSYN-RXN; SABIO-RK 267; BRENDA BR44118
- malate synthase (EC 2.3.3.9) [Homo sapiens CLYBL; Mus musculus Clybl; Saccharomyces cerevisiae S288C MLS1, DAL7; Escherichia coli K-12 aceB, glcB; Arabidopsis thaliana MLS]; isocitrate lyase (EC 4.1.3.1) [Saccharomyces cerevisiae S288C ICL1; Escherichia coli K-12 aceA; Arabidopsis thaliana ICL]: acetyl-CoA + glyoxylate + H2O = (S)-malate + CoA
   note: natural substrates
   ids: KEGG R00472; MetaCyc MALSYN-RXN; SABIO-RK 152; BRENDA BR47548,BS381320
- isocitrate lyase (EC 4.1.3.1) [Saccharomyces cerevisiae S288C ICL1; Escherichia coli K-12 aceA; Arabidopsis thaliana ICL]: (2R,3S)-isocitrate = succinate + glyoxylate
   note: natural substrates
   ids: MetaCyc ISOCIT-CLEAV-RXN; SABIO-RK 14841; BRENDA BS380792
- 2-methylcitrate dehydratase (2-methyl-trans-aconitate forming) (EC 4.2.1.117); aconitate hydratase (EC 4.2.1.3) [Homo sapiens ACO1, ACO2; Mus musculus Aco1, Aco2; Saccharomyces cerevisiae S288C ACO1; Escherichia coli K-12 acnA, acnB, prpD; Arabidopsis thaliana ACO1, ACO2, ACO3; Bacillus subtilis subsp. subtilis str. 168 citB]; no enzyme assigned: citrate = cis-aconitate + H2O
   note: natural substrates
   ids: KEGG R01325; MetaCyc ACONITATEDEHYDR-RXN; SABIO-RK 268; BRENDA BR419
- L-lactate dehydrogenase (EC 1.1.1.27) [Homo sapiens LDHAL6A, LDHAL6B, LDHA, LDHB, LDHC; Mus musculus Ldha, Ldhb, Ldhc; Bacillus subtilis subsp. subtilis str. 168 ldh]; D-lactate dehydrogenase (EC 1.1.1.28) [Escherichia coli K-12 ldhA]; malate dehydrogenase [NAD(P)+] (EC 1.1.1.299); L-2-hydroxycarboxylate dehydrogenase (NAD+) (EC 1.1.1.337); malate dehydrogenase (EC 1.1.1.37) [Homo sapiens MDH1, MDH2, PHGDH; Mus musculus Mdh1, Mdh2; Saccharomyces cerevisiae S288C MDH2, MDH1, MDH3; Escherichia coli K-12 mdh; Arabidopsis thaliana MDH1, MDH2, MDH3, At1g53240, At3g15020, At3g47520, PMDH1, PMDH2; Bacillus subtilis subsp. subtilis str. 168 mdh]; L-2-hydroxycarboxylate dehydrogenase [NAD(P)+] (EC 1.1.1.375); malate dehydrogenase (oxaloacetate-decarboxylating) (EC 1.1.1.38) [Homo sapiens ME2; Mus musculus Me2; Saccharomyces cerevisiae S288C MAE1; Escherichia coli K-12 maeA; Bacillus subtilis subsp. subtilis str. 168 mleA, maeA, malS]; hydroxypyruvate reductase (EC 1.1.1.81) [Homo sapiens GRHPR; Mus musculus Grhpr; Saccharomyces cerevisiae S288C GOR1; Escherichia coli K-12 ghrA, ghrB; Arabidopsis thaliana HPR2, HPR3]; malate dehydrogenase (NADP+) (EC 1.1.1.82) [Arabidopsis thaliana At5g58330]; 3-isopropylmalate dehydrogenase (EC 1.1.1.85) [Saccharomyces cerevisiae S288C LEU2; Escherichia coli K-12 leuB; Arabidopsis thaliana IMDH1, IMDH2, IMDH3; Bacillus subtilis subsp. subtilis str. 168 leuB]; phosphoglycerate dehydrogenase (EC 1.1.1.95) [Homo sapiens PHGDH; Mus musculus Phgdh; Saccharomyces cerevisiae S288C SER33, SER3; Escherichia coli K-12 serA; Arabidopsis thaliana PGDH1, PGDH2, PGDH3; Bacillus subtilis subsp. subtilis str. 168 serA]; diiodophenylpyruvate reductase (EC 1.1.1.96): (S)-malate + NAD+ = oxaloacetate + NADH + H+
   note: natural substrates
   ids: KEGG R00342; MetaCyc MALATE-DEH-RXN,RXN-10813_WOP; SABIO-RK 113; BRENDA BR29300,BS188027
- no enzyme assigned: cis-aconitate + H2O = D-threo-isocitrate
   note: natural substrates
   ids: MetaCyc ACONITATEHYDR-RXN
Gene names in square brackets are Swiss-Prot proteins with that EC number.